stachyose degradation

Organisms with evidence: Vitis vinifera, Glycine max, Cucumis melo, Cucumis sativus
Source: PlantCyc 17.0

Reaction steps:
1. stachyose + H2O => raffinose + α-D-galactopyranose (EC 3.2.1.22; RXN-11501)
   enzyme: alkaline α- galactosidase [Cucumis melo], gene not recorded; evidence: PMID 10069835. Note: An enzyme fraction rich in alkaline α- galactosidase was separated from other alpha galactosidases present in extracts of Cucumis melo (melon) fruits. The alkaline form II was found to specifically prefer stachyose as substrate. Its presence decreases during the early stages of fruit and ovary development, and fruit set.
   enzyme: alkaline α-galactosidase [Cucumis melo], encoded by aga2; evidence: PMID 12943544. Note: A cDNA clone was isolated from Cucumis melo fruits. The cDNA was recombinantly expressed in E.coli, the expressed protein was purified and characterized. The gene encoded an alkaline alpha galactosidase named aga2. This enzyme showed no homology with other alpha gal glycosyl hydrolase activity. Its activity increased with the increase of stachyose accumulation in melon fruit peduncles.
   enzyme: alkaline α-galactosidase [Cucumis melo], encoded by aga1; evidence: PMID 12943544. Note: A cDNA clone was isolated from Cucumis melo fruits. The cDNA was recombinantly expressed in E.coli, the expressed protein was purified and characterized. The gene encoded an alkaline alpha galactosidase named aga1. This enzyme showed no homology with other alpha gal glycosyl hydrolase activity. Its activity increased with the increase of stachyose accumulation in melon fruit peduncles.
2. raffinose + H2O => α-D-galactopyranose + sucrose (EC 3.2.1; RXN-11502)
   enzyme: raffinose α-galactosidase [Arabidopsis thaliana], encoded by SIP2 (AT3G57520); evidence: PMID 20739305, 18502973, 10923710. Note: SIP2 encodes a raffinose-specific alpha-galactosidase that catalyzes the breakdown of raffinose into α-D-galactose and sucrose. It does not show any activity with stachyose, galactinol, melibiose, or verbascose. Previous studies suggested that this enzyme would function as a raffinose synthase (see reaction, but this enzyme activity was not detected for recombinant SIP2. Although sucrose is the primary sugar compound transported to sink tissues in the phloem, there is evidence that some raffinose may also be transported in this manner. Promoter-based expression assays indicate that SIP2 transcripts are present in sink tissues, such as the phloem in the root steele. In these locations, SIP2 may function to help unload raffinose from the phloem as part of sink metabolism.
   enzyme: raffinose galactohydrolase [Cucumis melo], gene not recorded; evidence: PMID 10069835. Note: An enzyme fraction rich in alkaline α- galactosidase was separated from other alpha galactosidases present in extracts of Cucumis melo (melon) fruits. The alkaline form I was found to specifically prefer raffinose as a substrate. It is present as the predominant galactosidase during the early stages of fruit and ovary development, and in the mature sucrose-accumulating mesocarp.
   enzyme: raffinose galactohydrolase [Cucumis melo], gene not recorded; evidence: PMID 10069835. Note: Acid and alkaline α- galactosidases in Cucumis melo (melon) fruits were chromatographically separated, purified and characterized for biochemical properties. The acidic form was a glycoprotein as it bound to Con A-sepharose column which was used for purification. This enzyme fraction showed a higher preference for raffinose as a substrate compared to stachyose.
3. α-D-galactopyranose + ATP <=> H+ + α-D-galactose 1-phosphate + ADP (EC 2.7.1.6; GALACTOKIN-RXN)
   enzyme: galactokinase [Vicia faba], gene not recorded; activated by Co2+, Mn2+, Mg2+; inhibited by Cu2+, ADP (noncompetitive), α-D-galactose 1-phosphate (competitive), Hg2+, Zn2+; evidence: PMID 6617655. Note: Galactokinase is the first committed enzyme of the Leloir pathway of D-galactose metabolism (UDP-galactose biosynthesis (salvage pathway from galactose using UDP-glucose)). It allows the conversion of galactose into galactose-1-phosphate. Galactose-1-phosphate is known to be interfere with the metabolism of D-hexoses and is a possible cause of galactose toxicity in plants; it has therefore been proposed that galactokinase plays an important role in the regulation of hexose metabolism. The enzyme purified from Vicia faba was shown to use ATP as efficient phosphate donor; CTP, GTP and UTP are not effective substitutes. The enzyme was also shown to require metal ions (Mg2+ > Co2+ > Mn2+ > Ni2+ > Ca2+) for activity whereas heavy metals ions and sulphydryl reagents were inhibitory, indicating the participation of -SH group(s) in the enzymatic reaction.
   enzyme: galactokinase [Cucumis melo], encoded by GALK; evidence: PMID 16829585. Note: A cDNA clone was isolated from melon fruits, the cDNA was heterologously expressed in E.coli. The cDNA encoded a gene that shares identity with plant galactokinase. This enzyme catalyzes the first step of galactose metabolism by phosphorylating α-D-galactose to α-D-galactose 1-phosphate.
   enzyme: galactokinase [Arabidopsis thaliana], encoded by AGK1 (AT3G06580); evidence: PMID 9225860, 19509290. Note: Galactokinase is the first committed enzyme of the Leloir pathway of D-galactose metabolism (UDP-galactose biosynthesis (salvage pathway from galactose using UDP-glucose)). It allows the conversion of galactose into galactose-1-phosphate. Galactose-1-phosphate is known to be interfere with the metabolism of D-hexoses and is a possible cause of galactose toxicity in plants; it has therefore been proposed that galactokinase plays an important role in the regulation of hexose metabolism. The Arabidopsis thaliana AGK1 gene was shown to complement a Saccharomyces cerevisiae Δgal1 galactokinase mutant and its direct activit has been demonstrated in vitro.
   follows step 4
4. H+ + α-D-galactose 1-phosphate + UTP <=> UDP-α-D-galactose + pyrophosphate (EC 2.7.7.64, 2.7.7.10; UTPHEXPURIDYLYLTRANS-RXN)
   enzyme: UDP-galactose pyrophosphorylase [Cucumis melo], gene not recorded. Note: Rapid galactose metabolism is required in the final stages of maturation of muskmelon (Cucumis melo L.) fruits. The free galactose liberated from the degradation of raffinose family oligosaccharides is first phosphorylated to galactose-1-phosphate. This compound is then converted to UDP-galactose by UDP-galactose pyrophosphorylase in the presence of UTP. The enzyme purified from Cucumis melo (fraction III) was also shown to have UDP-glucose pyrophosphorylase activity (incidentally, another fraction (fraction I) of the same preparation was shown to have UDP-glucose pyrophosphorylase activity but not UDP-galactose pyrophosphorylase activity).
   enzyme: UDP-D-galactose pyrophosphorylase [Arabidopsis thaliana], encoded by AT5G52560; evidence: PMID 16757173, 19509290. Note: USP is a UDP-sugar pyrophosphorylase with a broad substrate specificity [PMID 16757173, 17341835]. Therefore it is likely to participate in several related nucleotide sugar salvage pathways. It may also contribute to the de novo biosynthesis of UDP-GlcA via the UDP-α-D-glucuronate biosynthesis (from myo-inositol) pathway. In one study, it was shown to have a preference for α-D-glucuronate 1-phosphate in the forward direction and UDP-α-D-glucuronate in the reverse direction in vitro. The enzyme also had a strict preference for UTP as a nucleotide donor and required Mn2+ or Mg2+ but did not function with Ca2+. There is some disagreement about whether the enzyme acts on β-L-arabinose 1-phosphate and α-D-xylose 1-phosphate at physiologically relevant levels [PMID 16757173, 17341835]. There was also no direct characterization of the ability of USP to act on α-D-galacturonate 1-phosphate (GalA-1-P), however, if purified recombinant USP is added to a reaction mixture containing the products of GalAK, including GalA-1-P, then UDP-α-D-galacturonate is formed. Expression analysis indicates that USP transcripts are present in Arabidopsis seedlings, rosettes, and inflorescences and UDP-glucuronate pyrophosphorylase activity can also be detected in these organs and tissues although it cannot be conclusively attributed to USP.
   enzyme: UDP-D-galactose pyrophosphorylase [Pisum sativum], encoded by USP; evidence: PMID 15326166. Note: The Pisum sativum USP gene was shown to encode a UDP-sugar pyrophosphorylase (UTP:monosaccharide 1-phosphate uridylyltransferase). The enzyme appears to have a preference for galactose 1-phosphate and glucose 1-phosphate as substrates, but is also able to utilize several monosaccharides 1-phosphate including glucuronate 1-phosphate, arabinose 1-phosphate or xylose 1-phosphate. Comparatively, N-acetylglucosamine 1-phosphate is a poor substrate while mannose 1-phosphate and L-fucose 1-phosphate do not serve as substrates. The reaction is reversible and has an absolute requirement for divalent cations such as Mg2+ and Mn2+ for activity.
   enzyme: UDP-galactose/glucose pyrophosphorylase [Cucumis melo], encoded by UGGPase. Note: A cDNA clone was isolated from fruits of melon. The cDNA was recombinantly expressed in E.coli, purified and characterized. The cDNA encodes a gene UGGPase. Gene expression studies shows the enzyme to be activie in young fruits tissues. This enzyme can utilize both Glc-1-P and Gal-1-P as substrate to synthesize the respective nucleotide sugars.
   enzyme: UTP:galactose-1-phosphate uridylyltransferase [Arabidopsis thaliana], encoded by AT5G18200; evidence: PMID 16519510
   enzyme: UDP-galactose pyrophosphorylase [Cucumis sativus], gene not recorded; inhibited by pyrophosphate (noncompetitive). Note: UDP-galactose pyrophosphorylase catalyses the conversion of galactose-1-phosphate into UDP-galactose in the presence of UTP. The UDP-galactose pyrophosphorylase (UDP-Gal PPase) purified from Cucumis sativus (fraction II) was also shown to have UDP-glucose pyrophosphorylase (UDP-Glc PPase) activity (incidentally, another fraction (fraction I) of the same preparation was shown to have UDP-glucose pyrophosphorylase activity but not UDP-galactose pyrophosphorylase activity). The pH optimum of fraction II was shown to be 6.0 but the enzyme retained 75% of its activity at pH 7.2. Additionally it was shown that the UDP-Glc- and UDP-Gal PPase activities of fraction I and II, respectively, were differentially affected by heat: after 2.5 min at 56? C, about 50% of UDP-Glc PPase activity had been inactivated whereas over 80% of UDP-Gal PPase activity had been inactivated by the same treatment.
   follows step 5
5. UDP-α-D-galactose <=> UDP-α-D-glucose (EC 5.1.3.2; UDPGLUCEPIM-RXN)
   enzyme: UDP-glucose 4-epimerase [Arabidopsis thaliana], gene not recorded; evidence: PMID 16644739. Note: The enzyme was shown to form a homo- or heterodimer with itself or the other UGE proteins (UGE1,2,4,5). The enzyme was recombinantly expressed in E. coli; the purified recombinant enzyme was confirmed to have UDP-glucose 4-epimerase activity.
   enzyme: UDP-glucose 4-epimerase [Arabidopsis thaliana], encoded by AT1G12780; evidence: PMID 16644739, 8615692. Note: UDP-glucose 4-epimerase catalyses the interconversion of the sugar nucleotides UDP-glucose and UDP-galactose via a UDP-4-keto-hexose intermediate. The Arabidopsis thaliana UGE gene was shown to complement a Saccharomyces cerevisiae Δgal10 mutant impaired in their growth on galactose. The activity of the enzyme was shown to be dependent on NAD+ as a noncovalently bound cofactor. In its reduced NADH form, the cofactor was shown to inhibit that activity of the enzyme. The recombinant enzyme was shown to be only moderately sensitive to high concentration of salts (addition of 400 mM NaCl caused an inhibition of activity of 31% ). The enzyme was later shown to form a homo- or heterodimer with itself or the other UGE proteins (UGE2-5). The enzyme was recombinantly expressed in E. coli; the purified recombinant enzyme was confirmed to have UDP-glucose 4-epimerase activity.
   enzyme: UDP-galactose 4-epimerase [Vicia faba], gene not recorded; inhibited by NADH (competitive). Note: UDP-glucose 4-epimerase catalyses the interconversion of the sugar nucleotides UDP-glucose and UDP-galactose via a UDP-4-keto-hexose intermediate. The enzyme was purified 800-fold from a crude extract of Vicia faba to a final specific activity of 660 units/mg protein. The activity of the enzyme was shown to be dependent on NAD+ as a noncovalently bound cofactor. In its reduced NADH form, the cofactor was shown to inhibit that activity of the enzyme.
   enzyme: UDP-glucose 4-epimerase [Arabidopsis thaliana], gene not recorded; evidence: PMID 16644739. Note: The enzyme was shown to form a homo- or heterodimer with itself or the other UGE proteins (UGE1-3,5). The enzyme was recombinantly expressed in E. coli; the purified recombinant enzyme was confirmed to have UDP-glucose 4-epimerase activity.
   enzyme: UDP-glucose 4-epimerase [Arabidopsis thaliana], gene not recorded; evidence: PMID 16644739. Note: The enzyme was shown to form a homo- or heterodimer with itself or the other UGE proteins (UGE1-4). The enzyme was recombinantly expressed in E. coli; the purified recombinant enzyme was confirmed to have UDP-glucose 4-epimerase activity.
   enzyme: UDP-glucose 4-epimerase [Arabidopsis thaliana], gene not recorded; evidence: PMID 16644739. Note: The enzyme was shown to form a homo- or heterodimer with itself or the other UGE proteins (UGE1,3-5). The enzyme was recombinantly expressed in E. coli; the purified recombinant enzyme was confirmed to have UDP-glucose 4-epimerase activity.
   enzyme: UDP-D-glucose/UDP-D-galactose 4-epimerase [Arabidopsis thaliana], encoded by AT1G12780; evidence: PMID 16644739, 8615692. Note: UDP-glucose 4-epimerase catalyses the interconversion of the sugar nucleotides UDP-glucose and UDP-galactose via a UDP-4-keto-hexose intermediate. The Arabidopsis thaliana UGE gene was shown to complement a Saccharomyces cerevisiae Δgal10 mutant impaired in their growth on galactose. The activity of the enzyme was shown to be dependent on NAD+ as a noncovalently bound cofactor. In its reduced NADH form, the cofactor was shown to inhibit that activity of the enzyme. The recombinant enzyme was shown to be only moderately sensitive to high concentration of salts (addition of 400 mM NaCl caused an inhibition of activity of 31% ). The protein was recently expressed in and purified from Escherichia coli where its kinetic propeties were determined. In this study, UGEs were shown to be most active at neutral to alkaline pH and increasingly inhibited at weakly acidic pH. The protein was also shown to form a dimeric complex either with itself (homodimeric) or with other UGEs (heterodimeric).
6. UDP-α-D-glucose + α-D-galactose 1-phosphate <=> UDP-α-D-galactose + α-D-glucopyranose 1-phosphate (EC 2.7.7.12; GALACTURIDYLYLTRANS-RXN)
   enzyme: galactose 1-phosphate uridyl transferase [Glycine max], gene not recorded. Note: The existence of an enzyme with galactose 1-phosphate uridyl transferase activity has been proposed in Glycine max through radiotracer experiments. Radioactivity was transfered from UDP-glucose to UDP-galactose in an assay using radiolabelled UDP-glucose in an enzymatic extract of soybean sprouts. The enzyme has not been purified and characterized.
   enzyme: galactose-1-phosphate uridylyltransferase [Cucumis melo], encoded by UT; evidence: PMID 16829585. Note: A cDNA clone was isolated from fruits of melon Cucumis melo. The cDNA was recombinantly expressed in E.coli, purified and characterized. The encoded gene was an uridyltransferase (UT) that functions in the Leloir pathway, however, gene expression and enzyme activities have shown that gal-1-p flux is significant via the Leloir pathway utilizing UT.
   follows step 3
7. α-D-glucopyranose 1-phosphate + UTP + H+ <=> UDP-α-D-glucose + pyrophosphate (EC 2.7.7.64, 2.7.7.9; GLUC1PURIDYLTRANS-RXN)
   enzyme: UDP-glucose pyrophosphorylase [Cucumis melo], gene not recorded. Note: Rapid galactose metabolism is required in the final stages of maturation of muskmelon (Cucumis melo L.) fruits. The free galactose liberated from the degradation of raffinose family oligosaccharides is first phosphorylated to galactose-1-phosphate. This compound is then converted to UDP-galactose by UDP-galactose pyrophosphorylase in the presence of UTP. The enzyme purified from Cucumis melo (fraction III) was also shown to have UDP-glucose pyrophosphorylase activity (incidentally, another fraction (fraction I) of the same preparation was shown to have UDP-glucose pyrophosphorylase activity but not UDP-galactose pyrophosphorylase activity).
   enzyme: UDP-glucose pyrophosphorylase [Arabidopsis thaliana], encoded by AT3G03250; evidence: PMID 11525517. Note: The expression of UDP-glucose pyrophosphorylase gene in Arabidopsis is upregulated by Pi-deficiency conditions.
   enzyme: UTP:glucose-1-phosphate uridylyltransferase [Arabidopsis thaliana], encoded by AT5G52560; evidence: PMID 16757173, 19509290. Note: USP is a UDP-sugar pyrophosphorylase with a broad substrate specificity [PMID 16757173, 17341835]. Therefore it is likely to participate in several related nucleotide sugar salvage pathways. It may also contribute to the de novo biosynthesis of UDP-GlcA via the UDP-α-D-glucuronate biosynthesis (from myo-inositol) pathway. In one study, it was shown to have a preference for α-D-glucuronate 1-phosphate in the forward direction and UDP-α-D-glucuronate in the reverse direction in vitro. The enzyme also had a strict preference for UTP as a nucleotide donor and required Mn2+ or Mg2+ but did not function with Ca2+. There is some disagreement about whether the enzyme acts on β-L-arabinose 1-phosphate and α-D-xylose 1-phosphate at physiologically relevant levels [PMID 16757173, 17341835]. There was also no direct characterization of the ability of USP to act on α-D-galacturonate 1-phosphate (GalA-1-P), however, if purified recombinant USP is added to a reaction mixture containing the products of GalAK, including GalA-1-P, then UDP-α-D-galacturonate is formed. Expression analysis indicates that USP transcripts are present in Arabidopsis seedlings, rosettes, and inflorescences and UDP-glucuronate pyrophosphorylase activity can also be detected in these organs and tissues although it cannot be conclusively attributed to USP.
   enzyme: glucose-1-phosphate uridylyltransferase [Arabidopsis thaliana], encoded by AT2G35020; evidence: PMID 20557289. Note: UDP-N-acetylglucosamine (UDP-GlcNAc) is an essential precursor for glycoprotein and glycolipid biosynthesis in plants and it can also serve as a regulatory modification on signaling proteins. This enzyme, GlcNAc1pUT2, is capable of synthesizing UDP-N-acetyl-α-D-glucosamine (UDP-GlcNAc) from UTP and N-acetyl-α-D-glucosamine 1-phosphate in vitro. It can also catalyze the reverse reaction using UDP-GlcNAc and the less common 4-epimer, UDP-N-acetyl-D-galactosamine (UDP-GalNAc). In addition, unlike the related protein GlcNAc1pUT1, this enzyme can also act on α-D-glucopyranose 1-phosphate.
   enzyme: UDP-D-glucose pyrophosphorylase [Pisum sativum], encoded by USP; activated by Mn2+, Mg2+; inhibited by pyrophosphate; evidence: PMID 15326166. Note: The Pisum sativum USP gene was shown to encode a UDP-sugar pyrophosphorylase (UTP:monosaccharide 1-phosphate uridylyltransferase). The enzyme appears to have a preference for galactose 1-phosphate and glucose 1-phosphate as substrates, but is also able to utilize several monosaccharides 1-phosphate including glucuronate 1-phosphate, arabinose 1-phosphate or xylose 1-phosphate. Comparatively, N-acetylglucosamine 1-phosphate is a poor substrate while mannose 1-phosphate and L-fucose 1-phosphate do not serve as substrates. The reaction is reversible and has an absolute requirement for divalent cations such as Mg2+ and Mn2+ for activity.
   enzyme: UDP-galactose/glucose pyrophosphorylase [Cucumis melo], encoded by UGGPase. Note: A cDNA clone was isolated from fruits of melon. The cDNA was recombinantly expressed in E.coli, purified and characterized. The cDNA encodes a gene UGGPase. Gene expression studies shows the enzyme to be activie in young fruits tissues. This enzyme can utilize both Glc-1-P and Gal-1-P as substrate to synthesize the respective nucleotide sugars.
   follows step 5, 3

Genes (13): aga2, aga1, SIP2, GALK, AGK1, AT5G52560, USP, UGGPase, AT5G18200, AT1G12780, UT, AT3G03250, AT2G35020

Identifier: PWY-6527
Pathway class: Carbohydrate Degradation
Expected taxonomic range: Viridiplantae
References: PMID 13942186, 11800390, 11551541, 16662141, 12943544, 16829585

Summary:
Translocation of raffinose and stachyose is pronounced in members of the Cucurbitaceae family. One of the photosynthetic products in Cucurbitaceae is translocated as raffinose and stachyose [PMID 12943544]. Galactose metabolism in fruits is poorly understood as compared to sucrose metabolism, Cucurbitaceae plants are excellent models to elucidate the various pathways of galactose metabolism, particularly those involved in fruit ripening [PMID 16829585]. This pathway describes the degradation of stachyose and raffinose and recruitment of α-D-galactose into the fruit sink where a series of enzymes phosphorylate them. Free galactose is not present in the sink tissues. The raffinose and stachyose oligosaccharides are first subjected to α-galactosidase activity, which release free galactose into the sink tissue. The pathway begins by the hydrolytic removal of α-D-galactose and is translocated into the fruit sink [PMID 16662141].
